Organism: Cellvibrio japonicus (strain Ueda107) (Pseudomonas fluorescens subsp. cellulosa)

Member: 3-deoxy-manno-octulosonate cytidylyltransferase, gene kdsB (CJA_1782), UniProt B3PFR9, EC 2.7.7.38
  3-deoxy-alpha-D-manno-oct-2-ulosonate + CTP = CMP-3-deoxy-beta-D-manno-octulosonate + diphosphate [RHEA:23448]
  Location: Cytoplasm
  Function: Activates KDO (a required 8-carbon sugar) for incorporation into bacterial lipopolysaccharide in Gram-negative bacteria.
  Evidence for the pathway: by sequence model

Pathway: lipopolysaccharide biosynthesis (bacterial outer membrane biogenesis) in Cellvibrio japonicus (strain Ueda107) (Pseudomonas fluorescens subsp. cellulosa).
